Molybdopterin biosynthesis in Anopheles gambiae (African malaria mosquito)

Class: Cofactor biosynthesis

Member: Adenylyltransferase and sulfurtransferase MOCS3, gene AGAP001737, UniProt Q7PY41, EC 2.7.7.80, 2.8.1.11
  [molybdopterin-synthase sulfur-carrier protein]-C-terminal Gly-Gly + ATP + H(+) = [molybdopterin-synthase sulfur-carrier protein]-C-terminal Gly-Gly-AMP + diphosphate [RHEA:43616]
  [molybdopterin-synthase sulfur-carrier protein]-C-terminal Gly-Gly-AMP + S-sulfanyl-L-cysteinyl-[cysteine desulfurase] + AH2 = [molybdopterin-synthase sulfur-carrier protein]-C-terminal-Gly-aminoethanethioate + L-cysteinyl-[cysteine desulfurase] + A + AMP + 2 H(+) [RHEA:48612]
  Cofactors: Zn(2+)
  Location: Cytoplasm
  Function: Plays a central role in 2-thiolation of mcm(5)S(2)U at tRNA wobble positions of cytosolic tRNA(Lys), tRNA(Glu) and tRNA(Gln). Also essential during biosynthesis of the molybdenum cofactor. Acts by mediating the C-terminal thiocarboxylation of sulfur carriers URM1 and MOCS2A. Its N-terminus first activates URM1 and MOCS2A as acyl-adenylates (-COAMP), then the persulfide sulfur on the catalytic cysteine is transferred to URM1 and MOCS2A to form thiocarboxylation (-COSH) of their C-terminus. The reaction probably involves hydrogen sulfide that is generated from the persulfide intermediate and that acts as a nucleophile towards URM1 and MOCS2A. Subsequently, a transient disulfide bond is formed. Does not use thiosulfate as sulfur donor; NFS1 probably acting as a sulfur donor for thiocarboxylation reactions.
  Evidence for the pathway: by sequence model
Member: Molybdopterin synthase sulfur carrier subunit, gene Mocs2, UniProt Q5TT27
  Location: Cytoplasm
  Function: Acts as a sulfur carrier required for molybdopterin biosynthesis. Component of the molybdopterin synthase complex that catalyzes the conversion of precursor Z into molybdopterin by mediating the incorporation of 2 sulfur atoms into precursor Z to generate a dithiolene group. In the complex, serves as sulfur donor by being thiocarboxylated (-COSH) at its C-terminus by MOCS3. After interaction with MOCS2B, the sulfur is then transferred to precursor Z to form molybdopterin.
  Evidence for the pathway: by sequence model
Member: Molybdopterin synthase catalytic subunit, gene Mocs2, UniProt Q7QAD7, EC 2.8.1.12
  2 [molybdopterin-synthase sulfur-carrier protein]-C-terminal-Gly-aminoethanethioate + cyclic pyranopterin phosphate + H2O = molybdopterin + 2 [molybdopterin-synthase sulfur-carrier protein]-C-terminal Gly-Gly + 2 H(+) [RHEA:26333]
  Location: Cytoplasm
  Evidence for the pathway: by sequence model
